Regulon: BglR regulon
Species: Thermotoga lettingae TMO
Database: RegPrecise 3
Biological process: Beta-glucosides utilization
Effector: Cellobiose
Regulator family: ROK
Regulator locus tag: Tlet_1037
Regulog: BglR - Thermotogales
Regulator type: Transcription factor
Regulation mode: repressor
Size: 3 genes in 2 operons
Method: comparative genomics reconstruction; positions are relative to the first gene's start codon

Regulated operons:
- bglR-bglX. Site: AAAATCTTTTTTAGAAAGATATT at -55 (score 6.3). Genes: bglR (Tlet_1037): Cellobiose-responsive regulator of beta-glucosides utilization, ROK family; bglX (Tlet_1038): Predicted beta-glucoside-regulated ABC transport system, sugar binding component, COG1653.
- bglB. Site: TAAATCTTTTTCAGAAAGATAAA at -121 (score 6). Genes: bglB (Tlet_1036): Beta-glucosidase (EC 3.2.1.21).
